Compound: UDP-N-acetyl-D-galactosamine 4-sulfate
KEGG compound C04426

## Properties
  Formula: C17H27N3O20P2S
  Exact mass: 687.0384
  Mol weight: 687.42

## Reactions
  3'-Phosphoadenylyl sulfate + UDP-N-acetyl-D-galactosamine 4-sulfate <=> Adenosine 3',5'-bisphosphate + UDP-N-acetyl-D-galactosamine 4,6-bissulfate (R04476, EC 2.8.2.7)

## Cross-references
  PubChem: 7058
  NIKKAJI: J2.751.130I
